RHEA:68656: 7-oxocholesterol + NADPH + H(+) = 7beta-hydroxycholesterol + NADP(+)

Left side:
- 7-oxocholesterol [7-ketocholesterol]: CHEBI:64294; formula C27H44O2, charge 0; SMILES CC(C)CCC[C@@H](C)[C@H]1CC[C@H]2[C@@H]3C(=O)C=C4C[C@@H](O)CC[C@]4(C)[C@H]3CC[C@]12C
- NADPH [NADPH(4−)]: CHEBI:57783; formula C21H26N7O17P3, charge -4; SMILES NC(=O)C1=CN([C@@H]2O[C@H](COP(=O)([O-])OP(=O)([O-])OC[C@H]3O[C@@H](n4cnc5c(N)ncnc54)[C@H](OP(=O)([O-])[O-])[C@@H]3O)[C@@H](O)[C@H]2O)C=CC1
- H(+) [hydron]: CHEBI:15378; formula H, charge 1; SMILES [H+]
Right side:
- 7beta-hydroxycholesterol [7β-hydroxycholesterol]: CHEBI:42989; formula C27H46O2, charge 0; SMILES CC(C)CCC[C@@H](C)[C@H]1CC[C@H]2[C@@H]3[C@@H](O)C=C4C[C@@H](O)CC[C@]4(C)[C@H]3CC[C@]12C
- NADP(+) [NADP(3−)]: CHEBI:58349; formula C21H25N7O17P3, charge -3; SMILES NC(=O)c1ccc[n+]([C@@H]2O[C@H](COP(=O)([O-])OP(=O)([O-])OC[C@H]3O[C@@H](n4cnc5c(N)ncnc54)[C@H](OP(=O)([O-])[O-])[C@@H]3O)[C@@H](O)[C@H]2O)c1
Reaction SMILES (left to right): [H][C@]12CC[C@@]3(C)[C@@]([H])(CC[C@]3([H])[C@H](C)CCCC(C)C)[C@]1([H])C(=O)/C=C1/C[C@@H](O)CC[C@@]12C.NC(=O)C1=CN([C@@H]2O[C@H](COP(=O)([O-])OP(=O)([O-])OC[C@H]3O[C@@H](N4C=NC5=C4N=CN=C5N)[C@H](OP(=O)([O-])[O-])[C@@H]3O)[C@@H](O)[C@H]2O)C=CC1.[H+]>>[H][C@]12CC[C@@]3(C)[C@@]([H])(CC[C@]3([H])[C@H](C)CCCC(C)C)[C@]1([H])[C@@H](O)/C=C1/C[C@@H](O)CC[C@@]12C.NC(=O)C1=CC=C[N+]([C@@H]2O[C@H](COP(=O)([O-])OP(=O)([O-])OC[C@H]3O[C@@H](N4C=NC5=C4N=CN=C5N)[C@H](OP(=O)([O-])[O-])[C@@H]3O)[C@@H](O)[C@H]2O)=C1
Status: approved, chemically balanced.
Gene Ontology function: GO:0047022 7-beta-hydroxysteroid dehydrogenase (NADP+) activity
Specific form of: a 7beta-hydroxysteroid + NADP(+) = a 7-oxosteroid + NADPH + H(+) (RHEA:20233)

Enzymes curated in Swiss-Prot (16 proteins, 10 organisms):
- Homo sapiens (Human): HSD11B1, 11-beta-hydroxysteroid dehydrogenase 1 (P28845; physiological direction left-to-right; experimental; PMID:14973125, PMID:15095019, PMID:15152005); HSD11B2, 11-beta-hydroxysteroid dehydrogenase type 2 (P80365; physiological direction left-to-right; by similarity)
- Mesocricetus auratus (Golden hamster): HSD11B1, 11-beta-hydroxysteroid dehydrogenase 1 (Q6R0J2; physiological direction left-to-right; experimental; PMID:14973125)
- Mus musculus (Mouse): Hsd11b1, 11-beta-hydroxysteroid dehydrogenase 1 (P50172; physiological direction left-to-right; experimental; PMID:23415904); Hsd11b2, 11-beta-hydroxysteroid dehydrogenase type 2 (P51661; physiological direction right-to-left; experimental; PMID:30340023)
- Rattus norvegicus (Rat): Hsd11b1, 11-beta-hydroxysteroid dehydrogenase 1 (P16232; physiological direction left-to-right; experimental; PMID:14973125); Hsd11b2, 11-beta-hydroxysteroid dehydrogenase type 2 (P50233; physiological direction left-to-right; by similarity)
- Bos taurus (Bovine): HSD11B2, 11-beta-hydroxysteroid dehydrogenase type 2 (O77667; physiological direction left-to-right; by similarity); 11-beta-hydroxysteroid dehydrogenase 1 (Q8HZJ8; physiological direction left-to-right; by similarity)
- Cavia porcellus (Guinea pig): HSD11B1, 11-beta-hydroxysteroid dehydrogenase 1 (Q6QLL4; physiological direction left-to-right; by similarity)
- Danio rerio (Zebrafish) (Brachydanio rerio): hsd11b2, 11-beta-hydroxysteroid dehydrogenase type 2 (F1QLP1; physiological direction left-to-right; by similarity)
- Oryctolagus cuniculus (Rabbit): HSD11B2, 11-beta-hydroxysteroid dehydrogenase type 2 (P51976; physiological direction left-to-right; by similarity); HSD11B1, 11-beta-hydroxysteroid dehydrogenase 1 (Q7M3I4; physiological direction left-to-right; by similarity)
- Ovis aries (Sheep): HSD11B2, 11-beta-hydroxysteroid dehydrogenase type 2 (P50168; physiological direction left-to-right; by similarity); HSD11B1, 11-beta-hydroxysteroid dehydrogenase 1 (P51975; physiological direction left-to-right; by similarity)
- Saimiri sciureus (Common squirrel monkey): HSD11B1, 11-beta-hydroxysteroid dehydrogenase 1 (Q29608; physiological direction left-to-right; by similarity)

Literature: PMID:14973125, PMID:15095019
